Reaction: tetramycolyl-hexaarabinoside--tdm2--tdm3--tre---Mtb + 2 H2O = alpha,alpha-trehalose + trehalose-dimycolate--alpha-mycolate--ketomycolate-tdm3 + trehalose-dimycolate--alpha-mycolate--methoxymycolate-tdm2
Not balanced or not checked.
Compounds:
- tetramycolyl-hexaarabinoside--tdm2--tdm3--tre---Mtb (MNXM13019; seedM:cpd16995)
- H2O (WATER; mnx:WATER), H2O, charge 0, SMILES [H]O[H]
- alpha,alpha-trehalose (MNXM1364185; chebi:16551), C12H22O11, charge 0, SMILES OC[C@H]1O[C@H](O[C@H]2O[C@H](CO)[C@@H](O)[C@H](O)[C@H]2O)[C@H](O)[C@@H](O)[C@@H]1O
- trehalose-dimycolate--alpha-mycolate--ketomycolate-tdm3 (MNXM7830; seedM:cpd16980)
- trehalose-dimycolate--alpha-mycolate--methoxymycolate-tdm2 (MNXM7832; seedM:cpd16979)

The same reaction in each source database:
- ModelSEED: TRHL + trehalose-dimycolate--alpha-mycolate--methoxymycolate-tdm2 + trehalose-dimycolate--alpha-mycolate--ketomycolate-tdm3 = 2 H2O + tetramycolyl-hexaarabinoside--tdm2--tdm3--tre---Mtb

Names: tetra-mycolyl-hexaarabinose-synthesis; TMHAS4

Source identifiers: ModelSEED rxn13540
MetaNetX MNXR137581
